# choline monooxygenase (3-hydroxy-3-methylglutaryl-CoA transporter, ?, UniProt Z0Z000)

Organism: not recorded

## Function
3-hydroxy-3-methylglutaryl-CoA transporter is a predicted transporter localized to the mitochondria inner membrane that is theorized to import 3-hydroxy-3-methylglutaryl-CoA into the mitochondrial matrix from the cytosol.

## Reactions catalysed
Choline + Oxygen + 2 Hydrogen Ion + 2 reduced ferredoxin [iron-sulfur] cluster => Betaine aldehyde hydrate + 2 oxidized ferredoxin [iron-sulfur] cluster + Water